MNXR176926: RXN-685.c

Reaction: schizokinen + a-lipid-moiety = rhizobactin 1021
Not balanced or not checked.

The same reaction in each source database:
- ModelSEED rxn24206 (RXN-685.c): rhizobactin 1021 core + a-lipid-moiety = (E)-4-[[3-(acetylhydroxyamino)propyl]-amino]-2-hydroxy-2-[2-[3-[hydroxy(1-oxo-2-decenyl)amino]propyl]amino]-2-oxoethyl]-4-oxobutanoic acid
